Target: P2Y13 receptor
Class: G protein-coupled receptor
Family: P2Y receptors
Genes: human P2RY13; mouse P2ry13; rat P2ry13

Ligands:
- Endogenous: ADP (agonist, full agonist; pIC50 6.5; human; PMID 12815166)
- Endogenous: ATP (agonist, full agonist; pIC50 5.4; human; PMID 12815166)
- Approved drug: cangrelor (antagonist; pIC50 8.3; human; PMID 12815166)
- Approved drug: suramin (antagonist; pIC50 5.6; human; PMID 12815166)
- 2MeSADP (agonist, full agonist, family selective; pIC50 9.0; human; PMID 12815166)
- 2MeSATP (agonist, full agonist, family selective; pIC50 7.7; human; PMID 12815166)
- ADPβS (agonist, full agonist, family selective; pIC50 5.7; human; PMID 12815166)
- ATPγS (agonist, full agonist; pIC50 5.5; human; PMID 12815166)
- [33P]2MeSADP (agonist, full agonist; pKd 9.6; human; PMID 12815166)
- 2MeSAMP (antagonist; pIC50 5.6; human; PMID 12815166)
- Ap4A (antagonist; pIC50 6.7; human; PMID 12815166)
- MRS2211 (antagonist, selective; pIC50 6.0; human; PMID 15913566)
- MRS2603 (antagonist, selective; pIC50 6.2; human; PMID 15913566)
- PPADS (antagonist; pIC50 4.9; human; PMID 12815166)
- reactive blue-2 (antagonist; pIC50 5.7; human; PMID 12815166)

Rank order of potency: ADP>>ATP (Human)